The biosynthesis of purine nucleoside monophosphates from aminoimidazole carboxamide riboside monophosphate
The stability of the RNA bases: Implications for the origin of life. Matthew Levy, et al. Proc Natl Acad Sci U S A. 1998 Jul 7;95(14):7933-7938. PMC20907, Figure 4

The biosynthesis of purine nucleoside monophosphates from aminoimidazole carboxamide riboside monophosphate. The present pathways are indicated by solid arrows. The dotted arrow shows a one-step pathway for the synthesis of GMP, instead of the present three-step pathway. A two-step pathway through XMP is also possible. The shorter routes would be expected if GMP, or guanine, was used when the pathways developed.
